# GAGE10
Organism: Homo sapiens
Identifier: A6NGK3
Protein name: G antigen 10

Regulation collected from pathway and interaction resources:
- Binding partners, no direction known: GMCL1 [HuRI, IntAct; PMID 32296183]